iAM_Pk459: Terpenoid backbone biosynthesis
Organism: Plasmodium knowlesi strain H
2 reactions and 1 gene.
The model file names no subsystems; reactions are grouped by the subsystem or pathway that their identifiers have in BiGG, VMH, KEGG or MetaCyc, so a group may be only a fragment of its pathway.

1. Geranylgeranyltranstransferase (GGTT), EC 2.5.1.81
   Geranylgeranyl diphosphate + Isopentenyl diphosphate -> All trans Pentaprenyl diphosphate + Diphosphate  (cytosol)
   Genes: PKNH_0418400

2. Trans pentaprenyltranstransferase (PPTT), EC 2.5.1.-
   Isopentenyl diphosphate + All trans Pentaprenyl diphosphate -> All trans Hexaprenyl diphosphate + Diphosphate  (cytosol)
   Genes: PKNH_0418400